# (S)-2-Hydroxystearate
KEGG compound C03045
Also called: (S)-2-Hydroxystearic acid; (S)-2-Hydroxyoctadecanoic acid

[Properties]
- Formula: C18H36O3
- Exact mass: 300.2664
- Mol weight: 300.48

[Reactions]
- (S)-2-Hydroxystearate + NAD+ <=> 2-Oxooctadecanoic acid + NADH + H+ (R03022, EC 1.1.1.99)

[Classification]
- Lipids > FA  Fatty acyls > FA01 Fatty Acids and Conjugates > FA0105 Hydroxy fatty acids
- Lipids > FA  Fatty acyls > FA02 Octadecanoids > FA0200 Other Octadecanoids

[Cross-references]
- PubChem: 5948
- ChEBI: 18129
- LIPIDMAPS: LMFA01050485
- J-GLOBAL: J152.415A
